conserved hypothetical protein (PA3026)

Organism: Pseudomonas aeruginosa PAO1
Location: Cytoplasmic
General function: oxidation-reduction process
Specific function: catalytic activity, oxidoreductase activity, acting on CH-OH group of donors, flavin adenine dinucleotide binding, UDP-N-acetylmuramate dehydrogenase activity, oxidoreductase activity